Selenocysteinyl-tRNA(Sec) biosynthesis in Herpetosiphon aurantiacus (strain ATCC 23779 / DSM 785 / 114-95)

Class: Aminoacyl-tRNA biosynthesis

Sub-pathway: L-seryl-tRNA(Sec) from L-serine and tRNA(Sec)
Step 1 of 1: Serine--tRNA ligase, gene serS (Haur_4342), UniProt A9AY92, EC 6.1.1.11
  tRNA(Ser) + L-serine + ATP = L-seryl-tRNA(Ser) + AMP + diphosphate + H(+) [RHEA:12292]
  tRNA(Sec) + L-serine + ATP = L-seryl-tRNA(Sec) + AMP + diphosphate + H(+) [RHEA:42580]
  Location: Cytoplasm
  Evidence for the pathway: by sequence model
